# spermidine dehydrogenase
EC 1.5.99.6
Class: Oxidoreductases > Acting on the CH-NH group of donors > With unknown physiological acceptors
Systematic name: spermidine:acceptor oxidoreductase
Also called: spermidine:(acceptor) oxidoreductase

Reaction:
spermidine + acceptor + H2O = propane-1,3-diamine + 4-aminobutanal + reduced acceptor

Reactions in KEGG:
Spermidine + Oxygen + H2O <=> 1,3-Diaminopropane + 4-Aminobutyraldehyde + Hydrogen peroxide (R01914)
Spermidine + Acceptor + H2O <=> 1,3-Diaminopropane + 4-Aminobutyraldehyde + Reduced acceptor (R01915)

Substrates:
spermidine; acceptor; H2O

Products:
propane-1,3-diamine; 4-aminobutanal; reduced acceptor

Pathways:
Arginine and proline metabolism (map00330)
beta-Alanine metabolism (map00410)
Metabolic pathways (map01100)

Comment:
A flavohemoprotein (FAD). Ferricyanide, 2,6-dichloroindophenol and cytochrome c can act as acceptor. 4-Aminobutanal condenses non-enzymically to 1-pyrroline.

Orthologs:
spermidine dehydrogenase (spdH, K00316)

History:
EC 1.5.99.6 created 1976

References:
Tabor CW and Kellogg PD. Identification of flavin adenine dinucleotide and heme in a homogeneous spermidine dehydrogenase from Serratia marcescens. J Biol Chem 245:5424-33 (1970) PMID:4918845
Tabor H and Tabor CW. Biosynthesis and metabolism of 1,4-diaminobutane, spermidine, spermine, and related amines. IIE2a Speridine dehydrogenase. Adv Enzymol Relat Areas Mol Biol 36:225-226 (1972)
